Relations of Homo sapiens IL7R in Comparative Toxicogenomics Database, through Pathway Commons
Gene-to-gene relations here were derived automatically, often by joining two papers through a shared chemical. They need not mean that one gene acts on the other.

IL7R changes the state of CASP3 [PMID 35303175]; CDKN1A [PMID 35303175]; PARP1 [PMID 35303175].
IL7R controls expression of CDKN1A [PMID 35303175]; CDKN2A [PMID 35303175]; EZH2 [PMID 35303175].
IL7R has its expression controlled by BRCA1 [PMID 25522274]; TGFB1 [PMID 30165855]; TNF [PMID 16173061].
IL7R has its state changed by AQP7 [PMID 11972053, 32406909]; AQP9 [PMID 11972053, 19341753, 32406909]; AS3MT [PMID 28537708, 32406909]; CTSL [PMID 23968587, 32406909]; GSTO1 [PMID 16930657, 32406909]; PNP [PMID 12928150, 19248796, 32406909]; SLCO1B1 [PMID 16479312, 32406909].
IL7R is affected by (-)-demecolcine [PMID 23649840]; (-)-epigallocatechin 3-gallate [PMID 22079256]; 1,3-benzothiazole-2-thiol [PMID 20713136]; 1-chloro-2,4-dinitrobenzene [PMID 20713136]; 17beta-estradiol [PMID 12154049, 14699072, 30165855]; 2-palmitoylglycerol [PMID 37199045]; 4-hydroxynon-2-enal [PMID 12419474]; 5-aza-2'-deoxycytidine [PMID 17442928]; 8-Br-cAMP [PMID 22079614]; Arsenic [PMID 24675094]; CGP 52608 [PMID 28238834]; Copper [PMID 20971185, 30911355]; Delta(9)-tetrahydrocannabinol [PMID 30026298, 32103029]; N(alpha)-methyl-L-tryptophan [PMID 31054353]; N-acetyl-L-cysteine [PMID 35303175]; Resveratrol [PMID 12154049]; S-(1,2-dichlorovinyl)-L-cysteine [PMID 35811015]; acetylsalicylic acid [PMID 15928584]; afimoxifene [PMID 12154049]; aldehyde [PMID 25014914]; aripiprazole [PMID 31476115]; arsenite(3-) [PMID 32406909]; benzo[a]pyrene [PMID 22228805, 30453624, 32234424]; bis(2-chloroethyl) sulfide; bisphenol A [PMID 25181051, 26911702, 27685785, 29275510, 31601247, 34947998].
IL7R is affected by bortezomib [PMID 20471514]; butanal [PMID 26079696]; cadmium atom [PMID 21120746]; cadmium sulfate [PMID 12064557]; calcitriol [PMID 16002434, 26485663]; carbamazepine [PMID 25979313]; chelator [PMID 30911355]; chromium(6+) [PMID 30690063]; cinnamaldehyde [PMID 20713136]; cobalt(2+) sulfate [PMID 20713136]; crocidolite asbestos [PMID 24160326]; cyclosporin A [PMID 22147139]; dexamethasone [PMID 12782123, 21041162]; diuron [PMID 35967413]; doxorubicin [PMID 29803840]; eugenol [PMID 20713136]; folic acid [PMID 22975265]; formaldehyde [PMID 23649840]; fragrance [PMID 24768652]; geraniol [PMID 20713136]; glucocorticoid [PMID 15748212]; lipopolysaccharide [PMID 35811015]; methotrexate [PMID 25339124]; nickel atom [PMID 24768652, 25583101]; nickel sulfate [PMID 16780908, 22714537].
IL7R is affected by ozone [PMID 31476115]; paracetamol [PMID 26690555]; pentanal [PMID 26079696]; perfluorooctanoic acid [PMID 36326898]; potassium chromate [PMID 22079256, 22714537]; progesterone [PMID 21795739]; propanal [PMID 26079696]; raloxifene hydrochloride [PMID 14699072]; silicon dioxide [PMID 23806026]; sodium arsenite [PMID 28589171, 34032870]; sodium dodecyl sulfate [PMID 20713136]; temozolomide [PMID 31758290]; testosterone [PMID 33359661]; triadimefon [PMID 26705709]; trichostatin A [PMID 26705709].
IL7R is in a complex with BRD4; G3BP1; RORA.